Anandamide_degradation

Organism: multiple species (generic pathway)
Source: PANTHER Pathway P05728

Anandamide is an endocannabinoid. After it is released to the extracellular space from postsynaptic terminal, it binds to the cannabinoid receptor on the presynaptic terminal (see Endogenous cannabinoid signaling pathway).
Anandamide is also transported via carrier-mediated uptake into nerve endings and glia. The nature of the carrier or transporter has not been characterized. It is believed to be through a selective process if facilitated diffusion. After anandamide is internalized in nerve endings or glia, it is degraded by fatty acid amide hydrolase (FAAH) into arachidonic acid and ethanolamine.

Steps (the source gives no order; links and order are inferred where one step's product is used by another):

Step 1: Transport
Equation: anandamide → anandamide [intracellular]
Activators (+): ? [intracellular]
Leads to: step 2

Step 2: Dissociation
Equation: anandamide → arachidonic acid + ethanolamine
Takes place in: intracellular
Catalysed by: FAAH {active}
Where:
  FAAH: family of Homo sapiens FAAH; Mus musculus Faah; Pan troglodytes FAAH; Rattus norvegicus Faah

Participating genes (1): FAAH